The process of steroidogenesis
Central intracrine DHEA synthesis in ageing-related neuroinflammation and neurodegeneration: therapeutic potential?. Y S L Powrie, et al. J Neuroinflammation. 2018;15:289. PMC6192186, F2

The process of steroidogenesis. Cytochrome P450 enzymes (blue font), hydroxysteroid dehydrogenases (orange font), reductases (purple font), and steroid sulphatases (yellow font) and sulphotransferases (green font). Part of the pathway highlighted in green denotes the Δ5 pathway, which is favoured in human steroidogenesis, and the blue denotes the Δ4, which is favoured in rodent steroidogenesis

Text mining of the figure suggests these Homo sapiens genes: CYP17A1, STS, CYP11A1
